Coenzyme A biosynthesis in Pseudomonas savastanoi pv. phaseolicola (strain 1448A / Race 6) (Pseudomonas syringae pv. phaseolicola (strain 1448A / Race 6))

Class: Cofactor biosynthesis

Sub-pathway: CoA from (R)-pantothenate
Step 1 of 5: Type III pantothenate kinase, gene coaX (PSPPH_4611), UniProt Q48D21, EC 2.7.1.33
  (R)-pantothenate + ATP = (R)-4'-phosphopantothenate + ADP + H(+) [RHEA:16373]
  Cofactors: NH4(+), K(+)
  Location: Cytoplasm
  Function: Catalyzes the phosphorylation of pantothenate (Pan), the first step in CoA biosynthesis.
  Evidence for the pathway: by sequence model
Step 5 of 5: Dephospho-CoA kinase, gene coaE (PSPPH_0817), UniProt Q48NC2, EC 2.7.1.24
  3'-dephospho-CoA + ATP = ADP + CoA + H(+) [RHEA:18245]
  Location: Cytoplasm
  Function: Catalyzes the phosphorylation of the 3'-hydroxyl group of dephosphocoenzyme A to form coenzyme A.
  Evidence for the pathway: by sequence model
